Relations of Homo sapiens TNFRSF1A in Comparative Toxicogenomics Database, through Pathway Commons
Gene-to-gene relations here were derived automatically, often by joining two papers through a shared chemical. They need not mean that one gene acts on the other.

TNFRSF1A changes the state of CXCL8 [PMID 28864214]; IL6 [PMID 28864214]; NFKB1 [PMID 10356400, 11684013]; RELA [PMID 10356400, 11533489, 11684013, 28864214].
TNFRSF1A controls expression of CXCL8 [PMID 28864214]; IL6 [PMID 28864214]; MUC5AC [PMID 28864214].
TNFRSF1A has its expression controlled by CAT [PMID 9870925]; INS [PMID 28628672]; MIR218-2 [PMID 28864214]; NFKBIA [PMID 10072544]; TNF [PMID 16173061, 17673311, 30096344]; XPA [PMID 18585952].
TNFRSF1A has its state changed by AKR1C3 [PMID 15550384, 21910479, 33491125]; AKR7A2 [PMID 15550384, 21910479, 33491125]; ALAD [PMID 19608869, 25963508]; ALB [PMID 11961005, 15550384, 33491125]; ALOX5 [PMID 10698703, 15550384, 33491125]; AOC3 [PMID 15550384, 16081681, 33491125]; APP [PMID 12192006, 15550384, 24276282, 33491125]; ATP7A [PMID 15550384, 29058724, 33491125]; CAT [PMID 7491977, 9825118, 11297530, 11641398, 15550384, 18930813 and 8 more]; CSF2 [PMID 15550384, 33491125, 37871686]; CYP1A1 [PMID 15550384, 25061110, 33491125]; CYP1A2 [PMID 15550384, 25061110, 33491125]; CYP2C9 [PMID 15550384, 25061110, 33491125]; CYP2D6 [PMID 15550384, 25061110, 33491125]; CYP2E1 [PMID 15550384, 25061110, 33491125]; CYP3A4 [PMID 15550384, 25061110, 33491125]; CYP4A11 [PMID 15550384, 25061110, 33491125]; DCXR [PMID 15550384, 28595002, 33491125]; GPX1 [PMID 8824885, 15550384, 33491125]; HFE [PMID 19608869, 25963508]; HTN3 [PMID 15550384, 18975018, 33491125]; IAPP [PMID 15550384, 23793354, 33491125]; IFNG [PMID 15550384, 24518246, 33491125]; IGF1 [PMID 15550384, 22843358, 33491125]; IL13 [PMID 15550384, 24518246, 33491125].
TNFRSF1A has its state changed by IL1B [PMID 10802230, 15550384, 33491125]; INS [PMID 15550384, 22031853, 33491125]; NQO1 [PMID 9343371, 15044633, 15550384, 33491125]; POR [PMID 15550384, 20561902, 21215309, 25061110, 27558805, 29058724 and 1 more]; PRDX1 [PMID 15550384, 33491125]; PRKCD [PMID 15550384, 25523949, 33491125]; PRNP [PMID 15550384, 17112476, 33491125]; SIRT6 [PMID 15550384, 33491125, 36356655]; SLC45A4 [PMID 15550384, 29058724, 33491125]; SNCA [PMID 15550384, 33491125]; SOD1 [PMID 8824885, 15550384, 33491125]; SOD2 [PMID 10464329, 11297530, 12538496, 15550384, 16162655, 16910777 and 6 more]; TNF [PMID 7534305, 9374527, 10802230, 12723939, 15550384, 19608869 and 2 more]; VDR [PMID 19608869, 25963508]; VEGFA [PMID 15550384, 31162603, 33491125].
TNFRSF1A is affected by (-)-citrinin [PMID 30428381]; (-)-epigallocatechin 3-gallate [PMID 20816778]; (1->3)-beta-D-glucan [PMID 10072544]; 1'-acetoxychavicol acetate [PMID 15905586]; 17beta-estradiol [PMID 36460128]; 2,2',4,4'-Tetrabromodiphenyl ether [PMID 25462306, 25614096, 26808241, 27589474]; 2-methylcholine [PMID 21179406]; 2-naphthylamine [PMID 18247414]; 3,3'-diindolylmethane [PMID 22514694]; 3-chloropropane-1,2-diol [PMID 28070108]; 3-isobutyl-1-methyl-7H-xanthine [PMID 28628672]; 4,4'-sulfonyldiphenol [PMID 31601247]; 4-hydroxynon-2-enal [PMID 12419474]; 4-tert-butylphenol [PMID 15816839]; 5-fluorouracil [PMID 34151400]; AH23848 [PMID 19407222]; Aloe emodin [PMID 19928967]; Arsenic [PMID 11134558]; Arsenic Trioxide [PMID 17673311, 20458559]; Bandrowski's base [PMID 18202158]; Beta-Solamarine [PMID 17619073]; Butylparaben [PMID 24481588]; CGP 52608 [PMID 28238834]; Calphostin C [PMID 9870925]; Chitosamine [PMID 18173918].
TNFRSF1A is affected by Copper [PMID 30911355]; Delta(9)-tetrahydrocannabinol [PMID 26733986]; Glucosamine [PMID 18173918]; Glyphosate [PMID 31295307]; Gold [PMID 28433809]; L-mimosine [PMID 15550384]; N(alpha)-methyl-L-tryptophan [PMID 31054353]; N-acetyl-L-cysteine [PMID 15550384, 21741372]; N-methyl-4-phenylpyridinium [PMID 24810058]; Nicotine [PMID 18247414]; Nonidet P-40 [PMID 26552463]; Phytolaccoside E [PMID 36460195]; Resveratrol [PMID 23452621, 24044363]; Selenium [PMID 21481475, 27920530]; Tomentosin [PMID 35988885]; Zinc deficiency [PMID 18842795]; acetylsalicylic acid [PMID 20457246]; acrolein [PMID 32699268]; all-trans-retinoic acid [PMID 16166294, 18230668, 20349282, 33167477]; alpha-naphthoflavone [PMID 34200499]; alpha-pinene [PMID 32699268]; arsenite(3-) [PMID 18585952]; asbestos [PMID 18709470]; atorvastatin [PMID 16360360]; azathioprine [PMID 22623647].
TNFRSF1A is affected by benzo[a]pyrene [PMID 15735009, 18247414, 21964900, 22610609, 26238291, 27901495]; benzo[a]pyrene diol epoxide I [PMID 19150397, 20382639]; bis(2-chloroethyl) sulfide [PMID 33491125]; bisphenol A [PMID 28628672, 30816183, 30903817, 33312107]; bisphenol F [PMID 28628672]; cadmium atom [PMID 21481475, 33559965]; cadmium dichloride [PMID 12160620]; cannabidiol [PMID 30096889, 31801206]; capsaicin [PMID 21310942]; carbamazepine [PMID 24752500]; chelator [PMID 30911355]; cobalt dichloride [PMID 19320972]; copper(II) sulfate [PMID 19549813]; crocidolite asbestos [PMID 16798876]; curcumin [PMID 17666914, 23452621]; cyclosporin A [PMID 25562108]; dexamethasone [PMID 28628672]; diazinon [PMID 27920530]; dichlorine [PMID 35065218]; diclofenac [PMID 24752500]; diethylstilbestrol [PMID 36621641]; dihydroxyacetone [PMID 32506039]; dimethyl sulfoxide [PMID 9870925]; dioscin [PMID 22334414, 29990575, 33359023]; dioxygen [PMID 23452621].
TNFRSF1A is affected by doxorubicin [PMID 21097524, 29803840]; ethanol [PMID 26733986, 29432896]; ethyl methanesulfonate [PMID 23649840]; flame retardant [PMID 26808241]; genistein [PMID 22626855]; hydrogen peroxide [PMID 9870925, 15550384, 27494022, 33491125]; hydroquinone [PMID 34200499]; indometacin [PMID 28628672]; isoprenaline [PMID 24286936]; ketoconazole [PMID 25808816, 36621641]; leflunomide [PMID 28988120]; lenalidomide [PMID 15618473]; lignan [PMID 26620693]; lipopolysaccharide [PMID 10072544, 22025971, 37177863]; luteolin 7-O-beta-D-glucoside [PMID 34165247]; magnesium oxide [PMID 27920530]; metformin [PMID 29309887]; methotrexate [PMID 24449571]; methyl methanesulfonate [PMID 23649840]; methylmercury chloride [PMID 23179753, 23458150, 28001369]; mifepristone [PMID 17584828]; motexafin gadolinium [PMID 16357179]; nickel atom [PMID 23195993]; nickel sulfate [PMID 18202158]; o-anisidine [PMID 28089782].
TNFRSF1A is affected by ochratoxin A [PMID 17316727, 30428381, 30763683]; osthole [PMID 29319219]; ozone [PMID 27206323, 32699268]; paclitaxel [PMID 29309887]; paracetamol [PMID 21420995, 29067470, 33387578]; paraquat [PMID 18836921, 36108500]; phorbol 13-acetate 12-myristate [PMID 9870925, 11882518]; poly(ethylene imine) [PMID 28433809]; propylparaben [PMID 24481588]; prostaglandin E2 [PMID 19407222]; pyrethrins [PMID 35321623]; quercetin [PMID 23727915]; quercitrin [PMID 25193878]; sesquiterpene [PMID 18070620]; silver molecular entity [PMID 30096344]; sodium arsenite [PMID 14691202, 20886546]; sodium stibogluconate [PMID 7844400]; tert-butyl hydroperoxide [PMID 12419474]; thalidomide [PMID 15618473, 16344495]; titanium dioxide [PMID 19695317, 22342292]; trichostatin A [PMID 22626855]; valproic acid [PMID 25979313, 29154799]; volatile organic compound [PMID 32699268]; vorinostat [PMID 16377638]; zerumbone [PMID 16007145].
TNFRSF1A is affected by zinc acetate [PMID 16357179]; zinc molecular entity [PMID 24035972]; zinc protoporphyrin [PMID 19608869]; zoledronic acid [PMID 19036117, 20349282].
TNFRSF1A is in a complex with ARRB1; RORA; SRC.